EC 3.4.21.47: alternative-complement-pathway C3/C5 convertase (BRENDA) (part 3 of 3)
Reaction: Cleavage of Arg-/-Ser bond in complement component C3 alpha-chain to yield C3a and C3b, and Arg-/- bond in complement component C5 alpha-chain to yield C5a and C5b

Protein in Mus musculus: wild-type and enzyme component C3 deletion mutant [Huber-Lang 2006]; Cfb (P04186) [Moller-Kristensen 2007, Kimura 2008]
Natural substrates and products in Mus musculus: complement component C3 + H2O -> complement component C3a + complement component C3b [Moller-Kristensen 2007, Kimura 2008]; complement component C5 + H2O -> complement component C5a + complement component C5b [Moller-Kristensen 2007, Kimura 2008]
Substrates and products in Mus musculus: complement component C3 + H2O -> complement component C3a + complement component C3b (cleavage of complement component C3 through the mannan-binding lectin pathway in mouse sera determined) [Moller-Kristensen 2007]; complement component C3 + H2O -> complement component C3a + complement component C3b (complement activation in properdin-deficient mice analyzed) [Kimura 2008]
Activators (+) in Mus musculus: mannan-binding lectin (mannan-binding lectin (MBL) promotes activation of complement component C3 through the combined action of MBL-associated serine proteases MASP-1 and MASP-2 without appreciable involvement of the alternative pathway) [Moller-Kristensen 2007]; properdin (facilitates AP complement activation by stabilizing the C3 convertase C3bBb, essential for AP complement activation induced by bacterial lipopolysacharide (LPS) and lipooligosacharide (LOS) and other AP complement activators) [Kimura 2008]
Specific activity in Mus musculus: complement component C3 cleavage through the mannan-binding lectin (MBL) pathway in mouse sera determined, experimental conditions described [Moller-Kristensen 2007]; LPS- and LOS-induced AP complement activation abolished in properdin-deficient mouse serum, zymosan- and cobra venom factor-induced AP complement activation observed, classical pathway-triggered AP complement amplification only partially or minimally affected in properdin-deficient mice, ability of human properdin to restore LPS-dependent AP complement activity in properdin-deficient mouse serum shown to be correlated with the human properdin-binding affinity of the LPS [Kimura 2008]
Source tissue in Mus musculus: serum (C3 knock-out mice used as an assay control, serum from MBL double-KO mice (MBLA-/-, MBLC-/-) used to evaluate the mannan-binding lectin (MBL) pathway) [Moller-Kristensen 2007]; serum [Kimura 2008]
Variants in Mus musculus: enzyme component C3 deletion mutant. Acute lung inflammatory injury is greatly attenuated in lungs of mutant animals, and C5a levels in broncheolar lavage fluids of mutants greatly reduced in presence of antithrombin III or hirudin, compared to wild-type. Plasma from mutant animals contains threefold higher levels of thrombin activity and higher levels of prothrombin mRNA, prothrombin and thrombin protein in liver of mutants [Huber-Lang 2006]
Application in Mus musculus: medicine (studies on role of properdin in AP complement initiation for understanding the selective predisposition of properdin-deficient patients to meningococcal infection) [Kimura 2008]
Names used in Mus musculus: C3 convertase [Moller-Kristensen 2007]; alternative-complement-pathway C3/C5 convertase [Kimura 2008]

Protein in Tachypleus tridentatus: TtC3 (B6ZH52) [Ariki 2008]
Substrates and products in Tachypleus tridentatus: C3b binds uniformly to substances on the surface of Escherichia coli K12, whereas it shows a bimodal distribution on the surface of Staphylococcus aureus P209. Autoactivation activity of C3 [Ariki 2008]
Activators (+) in Tachypleus tridentatus: factor C (acts as an LPS-responsive C3 convertase on the surface of invading Gram-negative bacteria in the initial phase of horseshoe crab complement activation. The proteolytic activity of factor C on the surface of Escherichia coli is essential for the deposition of C3b) [Ariki 2008]; LPS (proteolytic conversion of C3 to C3b in hemocyanin-depleted plasma is strongly induced by LPS) [Ariki 2008]; proteolytic conversion of C3 to C3b in hemocyanin-depleted plasma is not induced by zymosan, peptidoglycan, or laminarin [Ariki 2008]
Inhibitors (-) in Tachypleus tridentatus: Ab (2B7) (inhibits the deposition of C3b on Escherichia coli in hemolymph plasma, whereas it exhibits no inhibitory effect on the deposition of C3b on Staphylococcus aureus) [Ariki 2008]; hemocyanin-depleted plasma (preincubation of hemocyanin-depleted plasma with the anti-factor C Ab (2B7) dose-dependently inhibits the proteolytic conversion of C3 to C3b in the presence of LPS) [Ariki 2008]; hydroxylamine (inactivates the thioester bond on C3, dramatically decreases the deposition of C3b on microbes) [Ariki 2008]; the anticoagulogen Ab (14E7) has no effect on the conversion of C3. Abs against coagulation factor G (monoclonal) and the proclotting enzyme (polyclonal) do not inhibit the deposition of C3b on Escherichia coli [Ariki 2008]
Source tissue in Tachypleus tridentatus: hemolymph [Ariki 2008]; plasma [Ariki 2008]
Subunits in Tachypleus tridentatus: x * 185000, SDS-PAGE [Ariki 2008]
Molecular weight in Tachypleus tridentatus: 185000 Da (x * 185000, SDS-PAGE) [Ariki 2008]
Purification in Tachypleus tridentatus: by ion-exchange chromatography [Ariki 2008]
Names used in Tachypleus tridentatus: C3 convertase [Ariki 2008]; C3bBb [Ariki 2008]

Protein in Rattus norvegicus: studied in [Roumenina 2009]
Substrates and products in Rattus norvegicus: complement component C3 + H2O -> complement component C3a + complement component C3b [Roumenina 2009]
Source tissue in Rattus norvegicus: serum [Roumenina 2009]
Stability in Rattus norvegicus: the C3 convertase is stabilized by the binding of properdin [Roumenina 2009]
Names used in Rattus norvegicus: alternative pathway C3 convertase [Roumenina 2009]; C3bBb [Roumenina 2009]

References:
[Huber-Lang 2006] Huber-Lang, M.; Sarma, J.V.; Zetoune, F.S.; Rittirsch, D.; Neff, T.A.; McGuire, S.R.; Lambris, J.D.; Warner, R.L.; Flierl, M.A.; Hoesel, L.M.; Gebhard, F.; Younger, J.G.; Drouin, S.M.; Wetsel, R.A.; Ward, P.A. Generation of C5a in the absence of C3: a new complement activation pathway (2006), Nat. Med., 12, 682-687.
[Moller-Kristensen 2007] Moller-Kristensen, M.; Thiel, S.; Sjoeholm, A.; Matsushita, M.; Jensenius, J.C. Cooperation between MASP-1 and MASP-2 in the generation of C3 convertase through the MBL pathway (2007), Int. Immunol., 19, 141-149.
[Kimura 2008] Kimura, Y.; Miwa, T.; Zhou, L.; Song, W.C. Activator-specific requirement of properdin in the initiation and amplification of the alternative pathway complement (2008), Blood, 111, 732-740.
[Ariki 2008] Ariki, S.; Takahara, S.; Shibata, T.; Fukuoka, T.; Ozaki, A.; Endo, Y.; Fujita, T.; Koshiba, T.; Kawabata, S. Factor C acts as a lipopolysaccharide-responsive C3 convertase in horseshoe crab complement activation (2008), J. Immunol., 181, 7994-8001.
[Roumenina 2009] Roumenina, L.T.; Jablonski, M.; Hue, C.; Blouin, J.; Dimitrov, J.D.; Dragon-Durey, M.A.; Cayla, M.; Fridman, W.H.; Macher, M.A.; Ribes, D.; Moulonguet, L.; Rostaing, L.; Satchell, S.C.; Mathieson, P.W.; Sautes-Fridman, C.; Loirat, C.; Regnier, C.H.; Halbwachs-Mecarelli, L.; Fremeaux-Bacchi, V. Hyperfunctional C3 convertase leads to complement deposition on endothelial cells and contributes to atypical hemolytic uremic syndrome (2009), Blood, 114, 2837-2845.